Pathway figure: bFGF-Loaded Mesoporous Silica Nanoparticles Promote Bone Regeneration Through the Wnt/Beta-Catenin Signalling Pathway
Paper: PMC9188412
